# Xylem pole pericycle, root

Organism: Arabidopsis thaliana
Source: GreenCells
Tissue: root

Markers from single-cell data (lncRNA) (24):
- STRG.18713
- EL0097
- STRG.10968
- STRG.11353
- STRG.13682
- STRG.5095
- STRG.21711
- ATHA_LNC000566
- STRG.20123
- STRG.6642
- STRG.5933
- ATHA_LNC000689
- AT2G26355 (ncRNA)
- STRG.14212
- ATHA_LNC000532
- STRG.13113
- STRG.2890
- AT1G04047 (ncRNA)
- STRG.12955
- ATHA_LNC000330
- ATHA_LNC000287
- STRG.14766
- ATHA_LNC000642
- STRG.10417
